Pathway figure: Mdm network and its regulation of p53 activities: a rheostat of cancer risk
Paper: The Mdm network and its regulation of p53 activities: a rheostat of cancer risk. Christine M. Eischen, et al. Hum Mutat. ;35(6):728-737. PMC4725600, F1
Possible Homo sapiens genes, matched automatically to the figure's text: RAD50, MRE11, MDM2, MDM4, MYC

Caption: Dotted lines denote tumor suppressors and solid lines denote activated or over produced proteins that contribute to tumor development. The shaded box denotes p53-independent functions of Mdm2. Mdm2 binds and inhibits Nbs1, a member of the MRN complex responsible for DNA break repair.
